Biomaterials in Tendon and Skeletal Muscle Tissue Engineering: Current Trends and Challenges
Biomaterials in Tendon and Skeletal Muscle Tissue Engineering: Current Trends and Challenges. Megane Beldjilali-Labro, et al. Materials (Basel). 2018 Jul;11(7):1116. PMC6073924, F5

Schematic representation of skeletal muscle cell mechanotransduction: chemical signals are initiated by growth factors such as insulin-like growth factor (IGF), Hepatocyte growth factor (HGF), and fibroblast growth factor (FGF) binding to their respective receptors to trigger RAS, phosphatidylinositol-3-kinase (PI3K), and McKusick-Kaufman syndrome (MKKs) signaling cascades and activate Extracellular signal-regulated kinases (ERK), mitogen-activated protein kinases (p38), and c-Jun NH2-terminal kinases (JNK) pathways, respectively [,,]. Electrical stimulation induces calcium release from the endoplasmic reticulum []. Calcium can act by activating either ERK [] or calp, camk and calc [,,]. Mechanical stretching signals involve the transmembrane protein integrin and the calcium ion channel []. Activating integrin triggers the FAK signaling pathway. Electrical and mechanical stimulations are also likely to activate the JNK and p38 pathways. Other pathways may be involved, such as wnt/frizzled and notch. All these signaling pathways up-regulate the expression of some of the genes responsible for skeletal muscle progenitor development.

Text mining of the figure suggests these Homo sapiens genes: HGF, FOS, MKKS
